A KEGG ortholog group

Functional classification
- KEGG Orthology (KO) > Brite Hierarchies > Protein families: genetic information processing > Transcription factors
- Transcription factors > Prokaryotic type > Helix-turn-helix > Other families

Name of this ortholog: ESX-1-secreted protein regulator
KEGG ortholog K27097
Symbol: espR

Genes in model organisms
- Mycobacterium tuberculosis H37Rv: espR

References
- Raghavan S et al. Secreted transcription factor controls Mycobacterium tuberculosis virulence. Nature 454:717-21 (2008) PMID:18685700
- Blasco B et al. Virulence regulator EspR of Mycobacterium tuberculosis is a nucleoid-associated protein. PLoS Pathog 8:e1002621 (2012) PMID:22479184
